Drug: Moperone (INN)
KEGG drug D02623

Properties
- Formula: C22H26FNO2
- Exact mass: 355.1948
- Mol weight: 355.44

Efficacy
- Antipsychotic, Dopamine D2 receptor antagonist

Targets
- DRD2

Pathways of the targets
- Neuroactive ligand-receptor interaction (hsa04080)
- Gap junction (hsa04540)

Interactions
- Drug interaction

Class
- Neuropsychiatric agent
- DG01478  Dopamine antagonist
- DG01474  Dopamine D2-receptor antagonist
- DG03200  Antipsychotic agent
- DG01940  Butyrophenone derivative

Classification
- Anatomical Therapeutic Chemical (ATC) classification > N NERVOUS SYSTEM > N05 PSYCHOLEPTICS > N05A ANTIPSYCHOTICS > N05AD Butyrophenone derivatives > N05AD04 Moperone
- Drug groups > Neuropsychiatric agent > DG01478  Dopamine antagonist > DG01474  Dopamine D2-receptor antagonist > DG00888  Moperone
- Drug groups > Neuropsychiatric agent > DG03200  Antipsychotic agent > DG01940  Butyrophenone derivative > DG00888  Moperone
- Target-based classification of drugs > G Protein-coupled receptors > Rhodopsin family > Dopamine > DRD2

Comment
- Butyrophenone derivative
- ATC code: N05AD04
- Chemical structure group: DG00888

Cross-references
- CAS: 1050-79-9
- PubChem: 17396793
- LigandBox: D02623
- J-GLOBAL: J7.228A
